RPS8P7 (Homo sapiens): relations recorded in Comparative Toxicogenomics Database

RPS8P7 is affected by tunicamycin [PMID 29453283].